Kinetic measurements of one enzymatic reaction (part 2 of 2)
Homo sapiens: glycine hydroxymethyltransferase (EC 2.1.2.1), SHMT2 (P34897). Source: How pyridoxal 5'-phosphate differentially regulates human cytosolic and mitochondrial serine hydroxymethyltransferase oligomeric state (PMID 25619277).
  - reverse direction; cofactor Pyridoxal phosphate; rate law Michaelis-Menten; recombinant; pH 7.2, 20 °C; concentration(unknown compound) 5e-08 M, concentration(L-Serine) 0.03 M, kcat 9.583 s^-1, concentration(5,6,7,8-Tetrahydrofolate) 3e-06 to 0.0005 M, Km(5,6,7,8-Tetrahydrofolate) 2.3e-05 M
  - reverse direction; cofactor Pyridoxal phosphate; rate law Michaelis-Menten; recombinant; pH 7.2, 20 °C; Km(L-Serine) 0.000278 M, kcat 9.583 s^-1, concentration(unknown compound) 5e-08 M, concentration(5,6,7,8-Tetrahydrofolate) 0.00023 M, concentration(L-Serine) 6e-05 to 0.006 M
Macaca radiata: glycine hydroxymethyltransferase (EC 2.1.2.1).
  - reverse direction; rate law Hill Cooperativity; recombinant; pH 7.4, 37 °C; concentration(5,6,7,8-Tetrahydrofolate) 0 to 0.0024 M, kcat 0.0017 s^-1, S_half(5,6,7,8-Tetrahydrofolate) 0.0009 M, Hill coefficient(5,6,7,8-Tetrahydrofolate) 2.5, concentration(L-Serine) 0.0036 M, Vmax 5.667e-05 katal g^-1
  - reverse direction; rate law Michaelis-Menten; recombinant; pH 7.4, 37 °C; concentration(5,6,7,8-Tetrahydrofolate) 0.0018 M, Km(L-Serine) 0.0007 M, Vmax 5.667e-05 katal g^-1, kcat 0.0017 s^-1, concentration(L-Serine) 0 to 0.004 M
  - reverse direction; rate law Competitive product inhibition; recombinant; pH 7.4, 37 °C; Vmax 5.667e-05 katal g^-1, concentration(Glycine) 0 to 0.03 M, Ki(Glycine) 0.002 M, concentration(5,6,7,8-Tetrahydrofolate) 0.0018 M, concentration(L-Serine) 0 to 0.0036 M, Km(L-Serine) 0.0007 M, kcat 0.0017 s^-1
  - reverse direction; rate law Noncompetitive product inhibition; recombinant; pH 7.4, 37 °C; concentration(5,6,7,8-Tetrahydrofolate) 0 to 0.0018 M, Ki(Glycine) 0.0105 M, S_half(5,6,7,8-Tetrahydrofolate) 0.0009 M, concentration(Glycine) 0 to 0.03 M, Hill coefficient(5,6,7,8-Tetrahydrofolate) 2.5, Vmax 5.667e-05 katal g^-1, concentration(L-Serine) 0.0036 M, kcat 0.0017 s^-1
  - reverse direction; rate law Competitive inhibition; recombinant; pH 7.4, 37 °C; Km(L-Serine) 0.0007 M, kcat 0.0017 s^-1, concentration(L-Serine) 0 to 0.0036 M, concentration(5,6,7,8-Tetrahydrofolate) 0.0018 M, Ki(Cycloserine) 0.00027 M
  - reverse direction; rate law Hill Cooperativity; recombinant; pH 7.4, 37 °C; Vmax 5.667e-05 katal g^-1, concentration(5,6,7,8-Tetrahydrofolate) 0 to 0.0024 M, kcat 0.0017 s^-1, concentration(L-Serine) 0.0036 M, Hill coefficient(5,6,7,8-Tetrahydrofolate) 1.1, concentration(NADH) 0.01 M
  - reverse direction; rate law Hill Cooperativity; recombinant; pH 7.4, 37 °C; concentration(NADPH) 0.05 M, concentration(5,6,7,8-Tetrahydrofolate) 0 to 0.0024 M, Hill coefficient(5,6,7,8-Tetrahydrofolate) 1.1, concentration(L-Serine) 0.0036 M, Vmax 5.667e-05 katal g^-1, kcat 0.0017 s^-1
  - reverse direction; rate law Hill Cooperativity; recombinant; pH 7.4, 37 °C; concentration(5,6,7,8-Tetrahydrofolate) 0 to 0.0024 M, Vmax 5.667e-05 katal g^-1, Hill coefficient(5,6,7,8-Tetrahydrofolate) 3.3, concentration(L-Serine) 0.0036 M, concentration(NAD+) 0.05 M, kcat 0.0017 s^-1
Macaca radiata: glycine hydroxymethyltransferase (EC 2.1.2.1). Source: Evidence that tetrahydrofolate does not bind to serine hydroxymethyltransferase with positive homotropic cooperativity (PMID 6787050).
  - reverse direction; tissue liver; cofactor Pyridoxal phosphate; rate law Michaelis-Menten; pH 7.4, 37 °C; concentration(Pyridoxal phosphate) 0.0002 M, concentration(5,6,7,8-Tetrahydrofolate) 1e-05 to 0.00025 M, concentration(L-Serine) 0.04 M, Km(5,6,7,8-Tetrahydrofolate) 4e-05 M, concentration(unknown compound) 0.001 to 0.005 mg/ml, Vmax 3.667e-10 mol/s
Oryctolagus cuniculus: glycine hydroxymethyltransferase (EC 2.1.2.1), SHMT1 (P07511). Source: Purification and characterization of recombinant rabbit cytosolic serine hydroxymethyltransferase (PMID 9675060).
  - reverse direction; tissue liver; cofactor Pyridoxal phosphate; rate law Michaelis-Menten; recombinant; pH 7.3, 30 °C; concentration(unknown compound) 0.001 to 0.01 mg/ml, Km(L-Serine) 0.0003 M, kcat 14.17 s^-1, concentration(5,6,7,8-Tetrahydrofolate) 0.0001 M, concentration(L-Serine) 0.0002 to 0.002 M
  - reverse direction; tissue liver; cofactor Pyridoxal phosphate; rate law Michaelis-Menten; recombinant; pH 7.3, 30 °C; Km(5,6,7,8-Tetrahydrofolate) 2e-05 M, kcat 14.17 s^-1, concentration(5,6,7,8-Tetrahydrofolate) 1e-05 to 0.0001 M, concentration(unknown compound) 0.001 to 0.01 mg/ml, concentration(L-Serine) 0.02 M
Ovis aries: glycine hydroxymethyltransferase (EC 2.1.2.1), SHMT1 (P35623). Source: Overexpression and characterization of dimeric and tetrameric forms of recombinant serine hydroxymethyltransferase from Bacillus stearothermophilus (PMID 12089472).
  - reverse direction; tissue liver; cofactor Pyridoxal phosphate; rate law Michaelis-Menten; recombinant; pH 7.4, 37 °C; specific enz. activity 7e-05 mol s^-1 g^-1, concentration(L-Serine) 0 to 0.004 M, Km(L-Serine) 0.001 ± 4e-05 M, concentration(5,6,7,8-Tetrahydrofolate) 0.0018 M, concentration(Pyridoxal phosphate) 0.0001 M, kcat 4.3 ± 0.3 s^-1
Ovis aries: glycine hydroxymethyltransferase (EC 2.1.2.1), SHMT1 (P35623). Source: cDNA cloning, overexpression in Escherichia coli, purification and characterization of sheep liver cytosolic serine hydroxymethyltransferase (PMID 7607226).
  - reverse direction; tissue liver; cofactor Pyridoxal phosphate; recombinant; pH 7.4, 37 °C; concentration(L-Serine) 0 to 0.0036 M, concentration(5,6,7,8-Tetrahydrofolate) 0 to 0.0018 M, concentration(Pyridoxal phosphate) 0.0001 M, Vmax 7.667e-05 mol s^-1 g^-1, Km(L-Serine) 0.001 M, Km(5,6,7,8-Tetrahydrofolate) 0.00082 M
Plasmodium falciparum: glycine hydroxymethyltransferase (EC 2.1.2.1), SHMT (Q8I566). Source: Characterization of Plasmodium falciparum serine hydroxymethyltransferase-A potential antimalarial target (PMID 19591881).
  - reverse direction; cofactor Pyridoxal phosphate; rate law Ternary Complex Mechanism; recombinant; pH 7.45, 25 °C; kcat/Km(L-Serine) 1990 M^-1 s^-1, concentration(L-Serine) 0.0002 to 0.0064 M, concentration(unknown compound) 1e-06 M, kcat 0.74 ± 0.03 s^-1, concentration(5,6,7,8-Tetrahydrofolate) 5e-05 to 0.0004 M, Km(5,6,7,8-Tetrahydrofolate) 0.000193 ± 1.9e-05 M, Km(L-Serine) 0.000371 ± 5.4e-05 M
  - reverse direction; cofactor Pyridoxal phosphate; rate law Ternary Complex Mechanism; recombinant; 25 °C; Km(L-Serine) 0.000251 ± 5.6e-05 M, concentration(unknown compound) 1e-06 M, concentration(5,6,7,8-Tetrahydrofolate) 4e-05 to 0.0008 M, Km(5,6,7,8-Tetrahydrofolate) 0.000253 ± 3.3e-05 M, concentration(L-Serine) 0.0001 to 0.0064 M, kcat 0.43 ± 0.02 s^-1
  - reverse direction; inhibited by Glycine; cofactor Pyridoxal phosphate; rate law Competitive product inhibition; recombinant; pH 7.45, 25 °C; concentration(Glycine) 0 to 0.0024 M, Ki(Glycine) 0.0009 M, concentration(5,6,7,8-Tetrahydrofolate) 0.0008 M, concentration(L-Serine) 0.0002 to 0.0032 M
  - reverse direction; inhibited by Glycine; cofactor Pyridoxal phosphate; rate law Noncompetitive product inhibition; recombinant; pH 7.45, 25 °C; Ki(Glycine) 0.234 M, Ki(Glycine) 0.03 M, concentration(Glycine) 0 to 0.32 M, concentration(5,6,7,8-Tetrahydrofolate) 5e-05 to 0.0008 M, concentration(L-Serine) 0.003 M
Plasmodium vivax: glycine hydroxymethyltransferase (EC 2.1.2.1), A5K8L9. Source: Serine hydroxymethyltransferase from Plasmodium vivax is different in substrate specificity from its homologues (PMID 19549189).
  - reverse direction; cofactor Pyridoxal phosphate; rate law Ternary Complex Mechanism; recombinant; pH 7, 25 °C; kcat 0.98 ± 0.06 s^-1, concentration(5,6,7,8-Tetrahydrofolate) 2.5e-05 to 0.0004 M, Km(5,6,7,8-Tetrahydrofolate) 0.00014 ± 2e-05 M, concentration(unknown compound) 1e-06 M, Km(L-Serine) 0.00018 ± 3e-05 M, concentration(L-Serine) 5e-05 to 0.0016 M
Rattus norvegicus: glycine hydroxymethyltransferase (EC 2.1.2.1), Shmt2 (Q5U3Z7). Source: Affinity purification and characterization of serine hydroxymethyltransferases from rat liver (PMID 3110140).
  - reverse direction; tissue liver; cofactor Pyridoxal phosphate; rate law Michaelis-Menten; pH 7.2, 37 °C; kcat 0.835 s^-1, concentration(Pyridoxal phosphate) 2e-05 M, Km(L-Serine) 0.0006 M
Rattus norvegicus: glycine hydroxymethyltransferase (EC 2.1.2.1), Shmt2 (Q5U3Z7). Source: Studies on serine hydroxymethylase isoenzymes from rat liver (PMID 5650436).
  - forward direction; tissue liver; rate law Michaelis-Menten; pH 7.3, 37 °C; Km(Glycine) 0.0018 M, concentration(5,10-Methylenetetrahydrofolate) 0.0008 M, concentration(Glycine) 0 to 0.025 M, Vmax 9.167e-05 katal g^-1
  - forward direction; tissue liver; rate law Michaelis-Menten; pH 7.3, 37 °C; concentration(Glycine) 0.025 M, Vmax 9.167e-05 katal g^-1, Km(5,10-Methylenetetrahydrofolate) 0.00013 M, concentration(5,10-Methylenetetrahydrofolate) 0 to 0.0008 M
  - reverse direction; tissue liver; rate law Michaelis-Menten; pH 7.3, 37 °C; Km(L-Serine) 0.00054 M, Vmax 9.167e-05 katal g^-1, concentration(5,6,7,8-Tetrahydrofolate) 0.0008 M, concentration(L-Serine) 0 to 0.00667 M
  - reverse direction; tissue liver; rate law Michaelis-Menten; pH 7.3, 37 °C; concentration(L-Serine) 0.00667 M, Km(5,6,7,8-Tetrahydrofolate) 1e-05 M, concentration(5,6,7,8-Tetrahydrofolate) 0 to 0.0008 M, Vmax 9.167e-05 katal g^-1
Rattus norvegicus: glycine hydroxymethyltransferase (EC 2.1.2.1), Shmt1 (Q6TXG7). Source: Affinity purification and characterization of serine hydroxymethyltransferases from rat liver (PMID 3110140).
  - reverse direction; tissue liver; cofactor Pyridoxal phosphate; rate law Michaelis-Menten; pH 7.2, 37 °C; Km(L-Serine) 0.00051 M, concentration(Pyridoxal phosphate) 2e-05 M, kcat 0.815 s^-1
Rattus norvegicus: glycine hydroxymethyltransferase (EC 2.1.2.1), Shmt1 (Q6TXG7). Source: Studies on serine hydroxymethylase isoenzymes from rat liver (PMID 5650436).
  - forward direction; tissue liver; rate law Michaelis-Menten; pH 7.3, 37 °C; concentration(Glycine) 0 to 0.025 M, concentration(5,10-Methylenetetrahydrofolate) 0.0008 M, Km(Glycine) 0.0012 M, Vmax 7.167e-05 katal g^-1
  - forward direction; tissue liver; rate law Michaelis-Menten; pH 7.3, 37 °C; concentration(Glycine) 0.025 M, concentration(5,10-Methylenetetrahydrofolate) 0 to 0.0008 M, Vmax 7.167e-05 katal g^-1, Km(5,10-Methylenetetrahydrofolate) 0.00013 M
  - reverse direction; tissue liver; rate law Michaelis-Menten; pH 7.3, 37 °C; Km(L-Serine) 0.00054 M, concentration(5,6,7,8-Tetrahydrofolate) 0.0008 M, Vmax 7.167e-05 katal g^-1, concentration(L-Serine) 0 to 0.00667 M
  - reverse direction; tissue liver; rate law Michaelis-Menten; pH 7.3, 37 °C; Km(5,6,7,8-Tetrahydrofolate) 7.2e-06 M, concentration(L-Serine) 0.00667 M, Vmax 7.167e-05 katal g^-1, concentration(5,6,7,8-Tetrahydrofolate) 0 to 0.0008 M
Trypanosoma cruzi: glycine hydroxymethyltransferase (EC 2.1.2.1), V5BBD6. Source: Purification and some properties of serine hydroxymethyltransferase from Trypanosoma cruzi (PMID 10651807).
  - reverse direction; tissue epimastigote; inhibited by Folate; cofactor Pyridoxal phosphate; rate law Noncompetitive inhibition; pH 8.3, 37 °C; concentration(Folate) 0 to 0.002 M, concentration(L-Serine) 5e-05 to 0.00125 M, Ki(Folate) 4e-05 M, concentration(5,6,7,8-Tetrahydrofolate) 0.001 M, concentration(Pyridoxal phosphate) 0.00025 M
  - reverse direction; tissue epimastigote; inhibited by Folate; cofactor Pyridoxal phosphate; rate law Competitive inhibition; pH 8.3, 37 °C; concentration(5,6,7,8-Tetrahydrofolate) 5e-05 to 0.001 M, concentration(Folate) 0 to 0.002 M, concentration(Pyridoxal phosphate) 0.00025 M, concentration(L-Serine) 0.0025 M, Ki(Folate) 0.00036 M
  - reverse direction; tissue epimastigote; cofactor Pyridoxal phosphate; pH 8.3, 37 °C; Km(5,6,7,8-Tetrahydrofolate) 0.00011 M, Km(Pyridoxal phosphate) 2.7e-05 M, Km(L-Serine) 0.00015 M
Vigna radiata: glycine hydroxymethyltransferase (EC 2.1.2.1). Source: Purification and regulatory properties of mung bean (vigna radiata L.) serine hydroxymethyltransferase (PMID 16662139).
  - reverse direction; tissue seedling; rate law Hill Cooperativity; pH 7.4, 37 °C; Hill coefficient(5,6,7,8-Tetrahydrofolate) 2, concentration(L-Serine) 0.0036 M, Vmax 2.217e-05 mol s^-1 g^-1, S_half(5,6,7,8-Tetrahydrofolate) 0.00098 M, concentration(5,6,7,8-Tetrahydrofolate) 0 to 0.0018 M
  - reverse direction; tissue seedling; activated by NADH; rate law Hill Cooperativity; pH 7.4, 37 °C; Hill coefficient(5,6,7,8-Tetrahydrofolate) 1.63, concentration(5,6,7,8-Tetrahydrofolate) 0 to 0.0018 M, concentration(NADH) 0.001 M, S_half(5,6,7,8-Tetrahydrofolate) 0.0008 M, concentration(L-Serine) 0.0036 M
  - reverse direction; tissue seedling; activated by NADH; rate law Hill Cooperativity; pH 7.4, 37 °C; concentration(NADH) 0.002 M, Hill coefficient(5,6,7,8-Tetrahydrofolate) 1.5, concentration(L-Serine) 0.0036 M, concentration(5,6,7,8-Tetrahydrofolate) 0 to 0.0018 M, S_half(5,6,7,8-Tetrahydrofolate) 0.0007 M
  - reverse direction; tissue seedling; activated by NADH; rate law Hill Cooperativity; pH 7.4, 37 °C; Hill coefficient(5,6,7,8-Tetrahydrofolate) 1.3, concentration(5,6,7,8-Tetrahydrofolate) 0 to 0.0018 M, concentration(L-Serine) 0.0036 M, S_half(5,6,7,8-Tetrahydrofolate) 0.00063 M, concentration(NADH) 0.005 M
  - reverse direction; tissue seedling; activated by NADH; rate law Michaelis-Menten; pH 7.4, 37 °C; Km(5,6,7,8-Tetrahydrofolate) 0.00048 M, concentration(5,6,7,8-Tetrahydrofolate) 0 to 0.0018 M, concentration(NADH) 0.01 M, concentration(L-Serine) 0.0036 M
  - reverse direction; tissue seedling; rate law Hill Cooperativity; pH 7.4, 37 °C; concentration(L-Serine) 0.0036 M, Hill coefficient(5,6,7,8-Tetrahydrofolate) 2.1, concentration(5,6,7,8-Tetrahydrofolate) 0 to 0.0018 M, concentration(NAD+) 0.001 M, S_half(5,6,7,8-Tetrahydrofolate) 0.00102 M
  - reverse direction; tissue seedling; rate law Hill Cooperativity; pH 7.4, 37 °C; Hill coefficient(5,6,7,8-Tetrahydrofolate) 2.25, concentration(L-Serine) 0.0036 M, S_half(5,6,7,8-Tetrahydrofolate) 0.0011 M, concentration(NAD+) 0.005 M, concentration(5,6,7,8-Tetrahydrofolate) 0 to 0.0018 M
  - reverse direction; tissue seedling; rate law Hill Cooperativity; pH 7.4, 37 °C; concentration(L-Serine) 0.0036 M, concentration(NAD+) 0.01 M, concentration(5,6,7,8-Tetrahydrofolate) 0 to 0.0018 M, Hill coefficient(5,6,7,8-Tetrahydrofolate) 2.3, S_half(5,6,7,8-Tetrahydrofolate) 0.00115 M
  - reverse direction; tissue seedling; rate law Hill Cooperativity; pH 7.4, 37 °C; concentration(NADP+) 0.005 M, concentration(L-Serine) 0.0036 M, Hill coefficient(5,6,7,8-Tetrahydrofolate) 2.2, S_half(5,6,7,8-Tetrahydrofolate) 0.00107 M, concentration(5,6,7,8-Tetrahydrofolate) 0 to 0.0018 M
  - reverse direction; tissue seedling; inhibited by AMP; rate law Hill Cooperativity; pH 7.4, 37 °C; concentration(AMP) 0.001 M, Hill coefficient(5,6,7,8-Tetrahydrofolate) 2.42, S_half(5,6,7,8-Tetrahydrofolate) 0.00128 M, concentration(L-Serine) 0.0036 M, concentration(5,6,7,8-Tetrahydrofolate) 0 to 0.0018 M
  - reverse direction; tissue seedling; inhibited by ATP; rate law Hill Cooperativity; pH 7.4, 37 °C; concentration(L-Serine) 0.0036 M, concentration(5,6,7,8-Tetrahydrofolate) 0 to 0.0018 M, S_half(5,6,7,8-Tetrahydrofolate) 0.00128 M, Hill coefficient(5,6,7,8-Tetrahydrofolate) 2.4, concentration(ATP) 0.001 M
  - reverse direction; tissue seedling; activated by Thiamine monophosphate; rate law Hill Cooperativity; pH 7.4, 37 °C; S_half(5,6,7,8-Tetrahydrofolate) 0.00082 M, Hill coefficient(5,6,7,8-Tetrahydrofolate) 1.68, concentration(Thiamine monophosphate) 0.001 M, concentration(L-Serine) 0.0036 M, concentration(5,6,7,8-Tetrahydrofolate) 0 to 0.0018 M
  - reverse direction; tissue seedling; activated by Thiamine monophosphate; rate law Hill Cooperativity; pH 7.4, 37 °C; concentration(5,6,7,8-Tetrahydrofolate) 0 to 0.0018 M, Hill coefficient(5,6,7,8-Tetrahydrofolate) 1.53, concentration(Thiamine monophosphate) 0.01 M, S_half(5,6,7,8-Tetrahydrofolate) 0.00075 M, concentration(L-Serine) 0.0036 M
  - reverse direction; tissue seedling; activated by L-Lysine; rate law Hill Cooperativity; pH 7.4, 37 °C; concentration(5,6,7,8-Tetrahydrofolate) 0 to 0.0018 M, S_half(5,6,7,8-Tetrahydrofolate) 0.00098 M, concentration(L-Serine) 0.0036 M, concentration(L-Lysine) 0.001 M, Hill coefficient(5,6,7,8-Tetrahydrofolate) 1.96, Vmax 2.56e-05 mol s^-1 g^-1
  - reverse direction; tissue seedling; activated by L-Lysine; rate law Hill Cooperativity; pH 7.4, 37 °C; Vmax 2.71e-05 mol s^-1 g^-1, concentration(L-Serine) 0.0036 M, S_half(5,6,7,8-Tetrahydrofolate) 0.00096 M, concentration(5,6,7,8-Tetrahydrofolate) 0 to 0.0018 M, concentration(L-Lysine) 0.01 M, Hill coefficient(5,6,7,8-Tetrahydrofolate) 1.96
  - reverse direction; tissue seedling; activated by L-Methionine; rate law Hill Cooperativity; pH 7.4, 37 °C; S_half(5,6,7,8-Tetrahydrofolate) 0.0011 M, Vmax 2.333e-05 mol s^-1 g^-1, concentration(L-Serine) 0.0036 M, Hill coefficient(5,6,7,8-Tetrahydrofolate) 2.1, concentration(L-Methionine) 0.01 M, concentration(5,6,7,8-Tetrahydrofolate) 0 to 0.0018 M
  - reverse direction; tissue seedling; rate law Hill Cooperativity; pH 7.4, 37 °C; concentration(L-Threonine) 0.01 M, concentration(5,6,7,8-Tetrahydrofolate) 0 to 0.0018 M, Hill coefficient(5,6,7,8-Tetrahydrofolate) 2.1, concentration(L-Serine) 0.0036 M, S_half(5,6,7,8-Tetrahydrofolate) 0.00119 M, Vmax 2.142e-05 mol s^-1 g^-1
  - reverse direction; tissue seedling; rate law Hill Cooperativity; pH 7.4, 37 °C; concentration(L-Serine) 0.0036 M, concentration(Spermidine) 0.001 M, Vmax 2.7e-05 mol s^-1 g^-1, Hill coefficient(5,6,7,8-Tetrahydrofolate) 1.916, S_half(5,6,7,8-Tetrahydrofolate) 0.001 M, concentration(5,6,7,8-Tetrahydrofolate) 0 to 0.0018 M
  - reverse direction; tissue seedling; rate law Hill Cooperativity; pH 7.4, 37 °C; Vmax 2.22e-05 mol s^-1 g^-1, S_half(5,6,7,8-Tetrahydrofolate) 0.0009 M, concentration(L-Serine) 0.0036 M, concentration(5,6,7,8-Tetrahydrofolate) 0 to 0.0018 M, concentration(Spermine) 0.001 M, Hill coefficient(5,6,7,8-Tetrahydrofolate) 1.98
  - reverse direction; tissue seedling; rate law Biphasic; pH 7.4, 37 °C; Km(L-Serine) 0.00125 M, concentration(L-Serine) 0 to 0.175 M, concentration(5,6,7,8-Tetrahydrofolate) 0.0018 M, Km(L-Serine) 0.068 M
  - reverse direction; tissue seedling; inhibited by Methotrexate; concentration(L-Serine) 0.0036 M, concentration(5,6,7,8-Tetrahydrofolate) 0.0018 M, IC50(Methotrexate) 0.01 M, concentration(Methotrexate) 0 to 0.03 M
  - reverse direction; tissue seedling; inhibited by Dichloromethotrexate; concentration(L-Serine) 0.0036 M, concentration(5,6,7,8-Tetrahydrofolate) 0.0018 M, concentration(Dichloromethotrexate) 0 to 0.022 M, IC50(Dichloromethotrexate) 0.0026 M
  - reverse direction; tissue seedling; inhibited by Aminopterin; concentration(5,6,7,8-Tetrahydrofolate) 0.0018 M, concentration(Aminopterin) 0 to 0.03 M, IC50(Aminopterin) 0.0174 M, concentration(L-Serine) 0.0036 M
  - reverse direction; tissue seedling; inhibited by Glycine; rate law Competitive inhibition; pH 7.4, 37 °C; Ki(Glycine) 0.0023 M, concentration(L-Serine) 0.00015 to 0.002 M, concentration(5,6,7,8-Tetrahydrofolate) 0.0018 M, concentration(Glycine) 0 to 0.008 M
  - reverse direction; tissue seedling; inhibited by Cycloserine; rate law Competitive inhibition; pH 7.4, 37 °C; concentration(L-Serine) 4e-05 to 0.0036 M, Ki(Cycloserine) 0.00202 M, concentration(5,6,7,8-Tetrahydrofolate) 0.0018 M, concentration(Cycloserine) 0 to 0.005 M
  - reverse direction; tissue seedling; rate law Hill Cooperativity; pH 7.4, 37 °C; S_half(5,6,7,8-Tetrahydrofolate) 0.0007 M, Hill coefficient(5,6,7,8-Tetrahydrofolate) 1.5, concentration(L-Serine) 0.0072 M, Vmax 2.237e-05 mol s^-1 g^-1, concentration(5,6,7,8-Tetrahydrofolate) 0 to 0.0018 M

Reaction: H2O + Glycine + 5,10-Methylenetetrahydrofolate <-> L-Serine + 5,6,7,8-Tetrahydrofolate (SABIO-RK)